Pathway figure: HBA biosynthesis pathway and related modification strategies
Paper: Optimization of hydrogenobyrinic acid biosynthesis in Escherichia coli using multi-level metabolic engineering strategies. Pingtao Jiang, et al. Microb Cell Fact. 2020;19:118. PMC7268678, F1
Automatic matches of the figure's words to Homo sapiens gene names (unchecked): ESCO2, F8, TFPI, HSD17B10, COBL

Caption: The HBA biosynthesis pathway and related modification strategies. a HBA biosynthesis pathway. The introduced foreign genes are marked blue, and the whole pathway was divided into a precursor module and an HBA module. The two branching pathways are shown in the red box. b An RBS library and combinatorial constructs were used to screen the optimal relative expression levels for the four heterologous genes hemABCD to achieve the purpose of optimizing precursor supply. c Weakening the expression of the native hemE and cysG genes on the chromosome
